Target: phosphatidylinositol-4,5-bisphosphate 3-kinase catalytic subunit delta
Class: enzyme
Family: Phosphatidylinositol-4,5-bisphosphate 3-kinase family; Phosphatidylinositol kinases
Genes: human PIK3CD; mouse Pik3cd; rat Pik3cd

Ligands:
1. Approved drug: alpelisib (inhibitor, inhibition; pIC50 6.5; human; PMID 23726034)
2. Approved drug: copanlisib (inhibitor, inhibition; pIC50 9.1; human; PMID 24170767)
3. Approved drug: duvelisib (inhibitor, inhibition; pIC50 8.6; human; PMID 24211136)
4. Approved drug: idelalisib (inhibitor, inhibition; pIC50 8.6; human; in vitro activity against recombinant enzyme; PMID 20959606)
5. Approved drug: inavolisib (inhibitor, inhibition; pKi 7.9; human)
6. Approved drug: leniolisib (inhibitor, inhibition, selective; pIC50 7.6; human)
7. Approved drug: umbralisib (inhibitor, inhibition, selective; pIC50 7.9; human)
8. PIK-108 (allosteric modulator, negative, selective; pIC50 6.2; human; PMID 22524426)
9. roginolisib (allosteric modulator, inhibition; pIC50 6.5; human)
10. AMG319 (inhibitor, inhibition, selective; pIC50 7.7; human; PMID 25469863)
11. AZ2 (inhibitor, inhibition; pKi 6.7; human; PMID 30718815)
12. AZD3458 (inhibitor, inhibition; pIC50 6.5; human; PMID 29852070)
13. AZD6482 (inhibitor, inhibition; pIC50 7.1; human; PMID 22906130)
14. AZD8154 (inhibitor, inhibition; pIC50 9.1; human)
15. AZD8186 (inhibitor, inhibition; pIC50 7.9; human; PMID 25398829)
16. AZD8835 (inhibitor, inhibition, selective; pIC50 8.2; human; PMID 26475521)
17. CHF-6523 (inhibitor, inhibition; pKi 9.1; human)
18. CHF-6523 (inhibitor, inhibition; pIC50 8.8; human)
19. DS-7423 (inhibitor, inhibition; pIC50 6.6; human; PMID 24504419)
20. GSK2292767 (inhibitor, inhibition; pKi 10.1; human; PMID 30532965)
21. IC-87114 (inhibitor, inhibition; pIC50 6.3; human; PMID 12594293)
22. IC-87114 (inhibitor, inhibition, selective; pKi 7.7; human; PMID 15975507)
23. KU-0060648 (inhibitor, inhibition; pIC50 10.0; human; PMID 23855836)
24. LY 294002 (inhibitor, inhibition; pKd 6.2; human; PMID 24533473)
25. LY 294002 (inhibitor, inhibition; pIC50 6.7; human; PMID 23855836)
26. NVP-CLR457 (inhibitor, inhibition; pIC50 6.6; human; PMID 35500094)
27. PF-06843195 (inhibitor, inhibition; pKi 9.6; human; PMID 33356246)
28. PI 3-Kg inhibitor (inhibitor, inhibition; pIC50 6.5; human; PMID 16127437)
29. PI-103 (inhibitor, inhibition; pIC50 8.5; human; PMID 19584227)
30. PI-3065 (inhibitor, inhibition; pIC50 7.8; human; PMID 24919154)
31. PIK-75 (inhibitor, inhibition; pIC50 6.3; human; PMID 16647110)
32. PP121 (inhibitor, inhibition; pIC50 6.8; human; PMID 18849971)
33. RV1729 (inhibitor, inhibition; pIC50 7.9; human)
34. RV6153 (inhibitor, inhibition; pIC50 8.6; human)
35. SAR260301 (inhibitor, inhibition; pIC50 6.3; human; PMID 24387221)
36. STK16-IN-1 (inhibitor, inhibition; pIC50 6.1; human; PMID 27082499)
37. TG-100-115 (inhibitor, inhibition; pIC50 6.6; human; PMID 17685602)
38. TGX-221 (inhibitor, inhibition; pIC50 7.0; human; PMID 15834429)
39. VS-5584 (inhibitor, inhibition, selective; pIC50 7.4; human; PMID 23270925)
40. XRD-0394 (inhibitor, inhibition; pIC50 7.1; human)
41. ZSTK474 (inhibitor, inhibition; pIC50 8.2-8.3; human; PMID 16622124)
42. acalisib (inhibitor, inhibition, selective; pIC50 7.9; human; PMID 24133210)
43. amdizalisib (inhibitor, inhibition; pIC50 9.5; human)
44. apitolisib (inhibitor, inhibition; pIC50 8.2; human; PMID 21981714)
45. bimiralisib (inhibitor, inhibition, selective; pKd 7.6; human)
46. bosmolisib (inhibitor, inhibition; pIC50 8.7; human; PMID 35288465)
47. compound (S)-29 [PMID: 37606563] (inhibitor, inhibition; pIC50 9.1; human; PMID 37606563)
48. compound 15a [PMID: 32069401] (inhibitor, inhibition; pIC50 9.3; human; PMID 32069401)
49. compound 20f [PMID: 28520415] (inhibitor, inhibition, selective; pIC50 9.2; human; PMID 28520415)
50. compound 27 [PMID: 35834807] (inhibitor, inhibition; pIC50 6.8; human; PMID 35834807)
51. compound 2q [PMID: 30986068] (inhibitor, inhibition, selective; pIC50 8.4; human; PMID 30986068)
52. compound 41 [PMID: 31855425] (inhibitor, inhibition, selective; pKd 9.7; human; PMID 31855425)
53. compound 41 [PMID: 31855425] (inhibitor, inhibition, selective; pIC50 8.2; human; PMID 31855425)
54. compound 52 [PMID: 28541707] (inhibitor, inhibition, selective; pIC50 8.8; human; PMID 28541707)
55. compound 5d [PMID: 31335136] (inhibitor, inhibition; pIC50 9.0; human; PMID 31335136)
56. compound 7 [PMID: 31955578] (inhibitor, inhibition; pIC50 5.8; human; PMID 31955578)
57. compound 82 [PMID: 21332118] (inhibitor, inhibition; pKi 8.9; human; PMID 21332118)
58. dactolisib (inhibitor, inhibition; pIC50 8.1; human; PMID 18606717)
59. dezapelisib (inhibitor, inhibition, selective; pIC50 7.3; human)
60. eCF309 (inhibitor, inhibition; pIC50 5.7; human)
61. eganelisib (inhibitor, inhibition; pKd 7.6; human; PMID 27660692)
62. fimepinostat (inhibitor, inhibition; pIC50 7.4; human; PMID 22693356)
63. izorlisib (inhibitor, inhibition; pIC50 6.3; human; PMID 21316229)
64. linperlisib (inhibitor, inhibition, selective; pIC50 8.6; human)
65. nemiralisib (inhibitor, inhibition, selective; pIC50 9.9; human; PMID 26301626)
66. neolymphostin A (inhibitor, inhibition; pKd 8.3; human; PMID 30380865)
67. omipalisib (inhibitor, inhibition; pKi 7.2; human; PMID 24900173)
68. panulisib (inhibitor, inhibition; pIC50 8.4; human; PMID 25700704)
69. parsaclisib (inhibitor, inhibition; pIC50 7.3-8.0; human)
70. pictilisib (inhibitor, inhibition; pKi 8.8; human)
71. pictilisib (inhibitor, inhibition, family selective; pIC50 8.5; human; PMID 18754654)
72. pilaralisib (inhibitor, inhibition; pIC50 7.4; human)
73. puquitinib (inhibitor, inhibition, selective; pIC50 8.5; human; PMID 28418085)
74. samotolisib (inhibitor, inhibition; pIC50 7.4; human)
75. sapanisertib (inhibitor, inhibition; pIC50 6.6; human; PMID 22367541)
76. seletalisib (inhibitor, inhibition, selective; pIC50 7.9; human; PMID 28442583)
77. serabelisib (inhibitor, inhibition; pIC50 5.0; human)
78. taselisib (inhibitor, inhibition; pKi 10.1; human)
79. taselisib (inhibitor, inhibition; pKi 9.7; human; PMID 23662903)
80. tenalisib (inhibitor, inhibition, selective; pIC50 7.6; human)
81. torin 2 (inhibitor, inhibition; pIC50 8.2; human; PMID 21322566)
82. vulolisib (inhibitor, inhibition; pIC50 7.3; human)
83. wortmannin (inhibitor, inhibition; pKd 8.3; human; PMID 30380865)
84. zandelisib (inhibitor, inhibition; pIC50 7.0; human)